A compound

[Properties]
* Formula: C18H35NO2
* Exact mass: 297.2668
* Mol weight: 297.48

[Classification]
* Phytochemical compounds > Alkaloids > Alkaloids derived from lysine > Piperidine alkaloids

Name of this compound: Cassine
KEGG compound C10136

[Cross-references]
* CAS: 5227-24-7
* PubChem: 12322
* ChEBI: 3456
* KNApSAcK: C00002027
* J-GLOBAL: J15.459H
